NT5E: innate immunity interactions
Curated in InnateDB. Organism: Homo sapiens.

- EGR1 interacts with NT5E (physical association; NT5E dna). chromatin immunoprecipitation assay, prostate cancer cell line, PMID 19032775